Pathway figure: Metabolic reprogramming in dormant cancer cells
Paper: Metabolic adaptations in cancer progression. Yiming Peng-Winkler, et al. Physiol Rev. 2026 Jan 01;106(1). PMC7618854, F7

Caption: Dormant cancer cells can be found in a patient with minimal residual disease while not being detectable. During the slow-cycling cellular dormancy, cancer cells exhibit increased metabolic pathways focusing on survival. The other model of dormancy, pseudo-dormancy is understudied due to limitations in modeling. CDK2, Cyclin-dependent kinase 2; PFKFB3, Phosphofructokinase/fructose bisphosphatase 3; FAO, Fatty acid oxidation; GLUD, Glutamate dehydrogenase; ATP, Adenosine triphosphate; ROS, Reactive oxygen species
